MNXR168553: reaction in the MetaNetX namespace

Reaction: a 1,2-diacyl-sn-glycero-3-phosphoethanolamine (MNXM1108118) + a 1,2-diacyl-sn-glycero-3-phosphocholine (MNXM1364390) = a monoacyl-sn-glycero-3-phosphocholine (MNXM151802) + an N-acyl-1,2-diacyl-sn-glycero-3-phosphoethanolamine (MNXM739009)
Not balanced or not checked.
Compounds:
- a 1,2-diacyl-sn-glycero-3-phosphoethanolamine (MNXM1108118; chebi:64612), C7H12NO8P*2, charge 0, SMILES [*]C(=O)OC[C@H](COP(=O)([O-])OCC[NH3+])OC([*])=O
- a 1,2-diacyl-sn-glycero-3-phosphocholine (MNXM1364390; chebi:57643), C10H18NO8P*2, charge 0, SMILES [*]C(=O)OC[C@H](COP(=O)([O-])OCC[N+](C)(C)C)OC([*])=O
- a monoacyl-sn-glycero-3-phosphocholine (MNXM151802; chebi:84465), C8H18NO6P*2, charge 0, SMILES [*]OC[C@H](COP(=O)([O-])OCC[N+](C)(C)C)O[*]
- an N-acyl-1,2-diacyl-sn-glycero-3-phosphoethanolamine (MNXM739009; chebi:62537), C8H10NO9P*3, charge -1, SMILES [*]C(=O)NCCOP(=O)([O-])OC[C@@H](COC([*])=O)OC([*])=O

The same reaction in each source database:
- Rhea 44656: a 1,2-diacyl-sn-glycero-3-phosphoethanolamine + a 1,2-diacyl-sn-glycero-3-phosphocholine = an N-acyl-1,2-diacyl-sn-glycero-3-phosphoethanolamine + a monoacyl-sn-glycero-3-phosphocholine + H(+)
